# RALTA_A0216 regulon

Organism: Cupriavidus taiwanensis
Source: RegPrecise 3
Regulator type: Transcription factor
Size: 1 genes in 1 operons
Method: comparative genomics reconstruction; positions are relative to the first gene's start codon

Regulated operons:
Operon PF11142
  Site: AACTGTCAGG-(8)-CTGAACAGTC-(7)-AACTGTTCAC-(0)-AACTGTACAT at -168 (score 20)
  PF11142 (RALTA_A0217): Protein of unknown function DUF2917

Regulator family: GntR/MocR
Regulator locus tag: RALTA_A0216
Regulog: RALTA_A0216 - Ralstonia
